isobutyl acetate (cpd16884) in ModelSEED biochemistry

formula C6H12O2, charge 0

BiGG ibutac

Formed in:
- isobutyl acetate [inside] <=> isobutyl acetate [outside] (rxn13318)
- Acetyl-CoA + Isobutyl alcohol <=> CoA + isobutyl acetate (rxn13370)
Consumed in:
- H2O + isobutyl acetate <=> Acetate + H+ + Isobutyl alcohol (rxn13216)